Automatic matches of the figure's words to Homo sapiens gene names (unchecked): E2F4, SMAD3, PRD, CASP3, CASP7, SMAD4

Caption: The pRb/E2F signaling pathway mediates three distinct arms of TGFβ tumor-suppressive effects. See text for details
Paper: A transcriptionally active pRb–E2F1–P/CAF signaling pathway is central to TGFβ-mediated apoptosis. J Korah, et al. Cell Death Dis. 2012 Oct;3(10):e407. PMC3481134, F7
Pathway figure: PRb/E2F signaling pathway mediates three distinct arms of TGFB tumor-suppressive effects
